Pathway: glycine biosynthesis
Organism: Pseudothermotoga lettingae (strain ATCC BAA-301 / DSM 14385 / NBRC 107922 / TMO) (Thermotoga lettingae)

Class: Amino-acid biosynthesis

Sub-pathway: glycine from L-serine
Step 1 of 1: Serine hydroxymethyltransferase, gene glyA (Tlet_0763), UniProt A8F595, EC 2.1.2.1
  (6R)-5,10-methylene-5,6,7,8-tetrahydrofolate + glycine + H2O = (6S)-5,6,7,8-tetrahydrofolate + L-serine [RHEA:15481]
  Cofactors: pyridoxal 5'-phosphate
  Location: Cytoplasm
  Function: Catalyzes the reversible interconversion of serine and glycine with tetrahydrofolate (THF) serving as the one-carbon carrier. This reaction serves as the major source of one-carbon groups required for the biosynthesis of purines, thymidylate, methionine, and other important biomolecules. Also exhibits THF-independent aldolase activity toward beta-hydroxyamino acids, producing glycine and aldehydes, via a retro-aldol mechanism.
  Evidence for the pathway: by sequence model
